# AHA_3778 - Psychromonadaceae/Aeromonadales

Organism: Psychromonadaceae/Aeromonadales
Source: RegPrecise 3
Regulator type: Transcription factor
Genomes: Aeromonas hydrophila subsp. hydrophila ATCC 7966 (3 genes); Aeromonas salmonicida subsp. salmonicida A449 (3 genes)
Most common sites: AATTGGTCTG-(13)-AATTGGTCGG-(6)-AAGGCCATTA

Regulated gene orthologs, most conserved first:
- PF02566 (Peroxiredoxin, OsmC-like protein): 2 of 2 genomes (AHA_3777, ASA_3804)
- PF00581 (Rhodanese domain protein): 2 of 2 genomes (AHA_3776, ASA_3805)
- PF00583 (GCN5-related N-acetyltransferase (GNAT) domain): 2 of 2 genomes (AHA_3775, ASA_3806)

Regulator family: GntR/MocR
